# NADH dehydrogenase (ubiquinone) flavoprotein 3
KEGG ortholog K03944
Symbol: NDUFV3

## Pathways
Oxidative phosphorylation (map00190)
Metabolic pathways (map01100)
Thermogenesis (map04714)
Retrograde endocannabinoid signaling (map04723)
Non-alcoholic fatty liver disease (map04932)
Alzheimer disease (map05010)
Parkinson disease (map05012)
Amyotrophic lateral sclerosis (map05014)
Huntington disease (map05016)
Prion disease (map05020)
Pathways of neurodegeneration - multiple diseases (map05022)
Chemical carcinogenesis - reactive oxygen species (map05208)
Diabetic cardiomyopathy (map05415)

## Modules
NADH dehydrogenase (ubiquinone) Fe-S protein/flavoprotein complex, mitochondria (M00143)

## Genes in model organisms
Homo sapiens (human): NDUFV3
Mus musculus (house mouse): Ndufv3
Rattus norvegicus (rat): Ndufv3
Danio rerio (zebrafish): ndufv3

## Cross-references
TC: 3.D.1.6

## References
de Coo RF et al. Molecular cloning and characterization of the human mitochondrial NADH:oxidoreductase 10-kDa gene (NDUFV3). Genomics 45:434-7 (1997) PMID:9344673
